Type: synthetic organic

Targets:
1. bromodomain containing 4 [BRD4] (inhibitor, inhibition; pIC50 9.0; human; PMID 37796543)
2. fms related receptor tyrosine kinase 3 [FLT3] (inhibitor, inhibition; pIC50 8.0; human; PMID 37796543)
3. histone deacetylase 1 [HDAC1] (inhibitor, inhibition; pIC50 9.9; human; PMID 37796543)
4. histone deacetylase 6 [HDAC6] (inhibitor, inhibition; pIC50 9.6; human; PMID 37796543)
5. histone deacetylase 8 [HDAC8] (inhibitor, inhibition; pIC50 9.8; human; PMID 37796543)
6. Janus kinase 1 [JAK1] (inhibitor, inhibition; pIC50 8.2; human; PMID 37796543)
7. Janus kinase 2 [JAK2] (inhibitor, inhibition; pIC50 8.7; human; PMID 37796543)
8. Janus kinase 3 [JAK3] (inhibitor, inhibition; pIC50 7.0; human; PMID 37796543)
9. tyrosine kinase 2 [TYK2] (inhibitor, inhibition; pIC50 7.0; human; PMID 37796543)

Ligand: compound 25ap [PMID: 37796543]